Organism: Homo sapiens
Source: PhosphoSitePlus regulatory sites

Modified sites with a known effect (3):
- S11 phosphorylation: ASVTPPGsLELLQPG | function: activity, induced; molecular association, regulation; ubiquitination | process: carcinogenesis, induced; cell growth, induced; apoptosis, inhibited; signaling pathway regulation | protein binding: RIPK1 (induced); IKKB (induced); cIAP1 (disrupted); IKKG (induced) | PMID 18981220; 23007157; 24362534
- S55 phosphorylation: QCGHRYCsFCLASIL | domain zf-C3HC4 | process: apoptosis, inhibited; transcription, altered | note: promotes NF-?B activation but suppresses c-Jun activation under H/R conditions; protects cells from stress-induced apoptosis | PMID 19336568; 28726782
- T117 phosphorylation: DGCTWKGtLKEYESC | function: activity, induced | PMID 17188031

Protein: TRAF2 (TNF receptor associated factor 2)
Protein type: Autophagy; EC 6.3.2.-; Ligase; UBIQUITIN LIGASE; Ubiquitin conjugating system; Ubiquitin ligase
UniProt: Q12933
